A compound

Properties
- Formula: C20H16N2O4
- Exact mass: 348.1110
- Mol weight: 348.35

Reactions
- Deoxypumiloside <=> this compound (R08490)

Pathways
- Biosynthesis of various alkaloids (map00996)
- Biosynthesis of alkaloids derived from shikimate pathway (map01063)
- Antineoplastics - agents from natural products (map07042)

Classification
- Phytochemical compounds > Alkaloids > Alkaloids derived from tryptophan and anthranilic acid > Quinoline alkaloids
- Secondary metabolites in pathway maps [br08011.html] > Biosynthetic pathways and modules of secondary metabolites

Name of this compound: Camptothecin
KEGG compound C01897

Cross-references
- CAS: 7689-03-4
- PubChem: 5009
- ChEBI: 27656
- KNApSAcK: C00002145
- PDB-CCD: EHD[PDBj]
- J-GLOBAL: J2.266G
